Molecular signaling pathways associated with Mn neurotoxicity
Signaling Pathways Involved in Manganese-Induced Neurotoxicity. Hong Cheng, et al. Cells. 2023 Dec;12(24). PMC10742340, F1

Molecular signaling pathways associated with Mn neurotoxicity. Mn, as an essential trace element, can maintain intracellular stress and promote cellular energy metabolism by increasing glucose uptake. Mn can directly bind to IR/IGFR to activate the insulin/IGF signaling pathway and regulate its downstream components, mainly PI3K/Akt, and cross-regulat the Ras/MAPK, JNK, and p38 signaling pathways (Section 2). Activated AKT can promote protein transport and activate autophagy by regulating mTOR and regulating cell apoptosis by the FOXO signaling pathway. In addition, Mn exposure can activate CREB by activating the Ras/MAPK and p38 signaling pathways, thereby increasing BDNF to inhibit apoptosis. However, prolonged activation of the above pathways may still fail to overcome the cytotoxic effects of Mn and may even elicit adverse downstream events to promote inflammation and cell apoptosis. Mn exposure can overactivate the cCAS-STING, NFκB, and JAK/STAT signaling pathways, as well as inhibit the SIRT signaling pathway, leading to an inflammatory response, which activates NLRP3-CASP1 inflammasome (Section 3). Downregulated SIRT1 can promote mitochondrial damage and apoptosis by regulating FOXO and GADD34 and further activate the NFκB and JAK/STAT signaling pathways to aggravate inflammation. Moreover, released inflammatory factors, such as iNOS, can activate autophagy through the AMPK and JNK signaling pathways. Mn also stimulates the PINK-1/Parkin protein by promoting the nuclear retention of FOXO3, inducing mitophagy (Section 4)

Candidate Homo sapiens genes, from OCR of the figure and alias matching: BAX, PTEN, PDK1, SIRT1, BDNF, PINK1, CGAS, RHEB, EIF2A, JAK2, STAT3, IRF3, NLRP3, TNF, IL18
